MNXR194057: reaction in the MetaNetX namespace

Reaction: 3 2-oxoglutarate (MNXM1368744) + gibberellin A12 (MNXM496901) + 3 O2 (MNXM735438) = 3 CO2 (MNXM13) + H(+) (MNXM1) + 3 succinate (MNXM25) + gibberellin A25 (MNXM8623) + H2O (WATER)
Mass and charge balanced.
Compounds:
- 2-oxoglutarate (MNXM1368744; chebi:16810), C5H4O5, charge -2, SMILES O=C([O-])CCC(=O)C(=O)[O-]
- gibberellin A12 (MNXM496901; chebi:58627), C20H26O4, charge -2, SMILES C=C1C[C@]23C[C@H]1CC[C@H]2[C@]1(C)CCC[C@@](C)(C(=O)[O-])[C@H]1[C@@H]3C(=O)[O-]
- O2 (MNXM735438; chebi:15379), O2, charge 0, SMILES O=O
- CO2 (MNXM13; chebi:16526), CO2, charge 0, SMILES O=C=O
- H(+) (MNXM1; mnx:PROTON), H, charge 1, SMILES [H+]
- succinate (MNXM25; chebi:30031), C4H4O4, charge -2, SMILES O=C([O-])CCC(=O)[O-]
- gibberellin A25 (MNXM8623; chebi:143959), C20H23O6, charge -3, SMILES C=C1C[C@]23C[C@H]1CC[C@H]2[C@]1(C(=O)[O-])CCC[C@@](C)(C(=O)[O-])[C@H]1[C@@H]3C(=O)[O-]
- H2O (WATER; mnx:WATER), H2O, charge 0, SMILES [H]O[H]

The same reaction in each source database:
- Rhea 60768: gibberellin A12 + 3 2-oxoglutarate + 3 O2 = gibberellin A25 + 3 succinate + 3 CO2 + H2O + H(+)
